2-phosphoglycerate kinase
EC 2.7.2.16
Class: Transferases > Transferring phosphorus-containing groups > Phosphotransferases with a carboxy group as acceptor
Systematic name: ATP:2-phosphoglycerate 3-phosphotransferase
Also called: pgk2 (gene name)

Reaction:
* ATP + 2-phospho-D-glycerate = ADP + 2,3-diphospho-D-glycerate

Reactions in KEGG:
* 2-Phospho-D-glycerate + ATP <=> 2,3-Bisphospho-D-glycerate + ADP (R02664)

Substrates:
* ATP; 2-phospho-D-glycerate

Products:
* ADP; 2,3-diphospho-D-glycerate

Comment:
* The enzyme, found in a number of methanogenic archaeal genera, is involved in the biosynthesis of cyclic 2,3-bisphosphoglycerate, a thermoprotectant. Activity is stimulated by potassium ions.

Orthologs:
* 2-phosphoglycerate kinase (K05715)

History:
* EC 2.7.2.16 created 2019

References:
* Lehmacher A et al. Biosynthesis of cyclic 2,3-diphosphoglycerate. Isolation and characterization of 2-phosphoglycerate kinase and cyclic 2,3-diphosphoglycerate synthetase from Methanothermus fervidus. FEBS Lett 272:94-8 (1990) PMID:2226838
* Lehmacher A and Hensel R. Cloning, sequencing and expression of the gene encoding 2-phosphoglycerate kinase from Methanothermus fervidus. Mol Gen Genet 242:163-8 (1994) PMID:8159166
